ESCRT-II complex
Organism: Drosophila melanogaster
Complex Portal accession: CPX-2458

The ESCRT machinery, consisting of ESCRT-0 (CPX-2452), -I (CPX-2457/CPX-2460), -II (this complex), -III (CPX-2459) and -IV (VPS4-VTA1 complex, CPX-2462) has been implicated in membrane scission steps, transforming a single, continuous bilayer into two distinct bilayers, either from within the neck of a vesicle budding away from the cytoplasm or from within a membrane tubule, while segregating cargo throughout the process. ESCRT-0 binds to and clusters ubiquitinated cargo for delivery into multivesicular bodies, and recruits clathrin, ubiquitin ligases, and deubiquitinating enzymes. ESCRT-0 recruits ESCRT-I which engages ESCRT-II to nucleate ESCRT-III polymerization. VPS4-VTA1 complex, also known as ESCRT-IV, disassembles ESCRT-III to recycle its subunits. The ESCRT-III complex facilitates changes in membrane architecture by oligomerizing to form spiral, filament-like tubules, accumulation of which is associated with membrane constriction and fission. Disassembly of ESCRT-III by VPS4-VTA1 may be a required step for fission.

Gene Ontology: protein transport to vacuole involved in ubiquitin-dependent protein catabolic process via the multivesicular body sorting pathway (GO:0043328); membrane fission (GO:0090148); ESCRT II complex (GO:0000814); multivesicular body assembly (GO:0036258)

Components:
- Vps25 (Vacuolar protein-sorting-associated protein 25, UniProt Q7JXV9)
- lsn (UniProt Q9VD72)
- Vps36 (Vacuolar protein-sorting-associated protein 36, UniProt Q9VU87)

Evidence: biological system reconstruction evidence based on inference from background scientific knowledge used in manual assertion (ECO:0005547)
References: PMID 35563080, PMID 20059450, PMID 25486452